The BAX-binding protein MOAP1 associates with LC3 and promotes closure of the phagophore.
Source: Biofactoid, through Pathway Commons. Organism: Homo sapiens.
Genes (5): ATG12, ATG16L1, ATG5, MAP1LC3A, MOAP1
Pathway Commons derived these pairs by rule from the database's reactions. Any PMIDs belong to those reactions, and may not test the pair.

Binary relations derived from the pathway's reactions:
- Found in complexes with one another: ATG12, ATG16L1, ATG5 [PMID 12665549, 14681455, 24553140, 25787994].
- Found in complexes with one another: MAP1LC3A, MOAP1.